Production and receptors of hypothalamic peptide-related targets in migraine
The therapeutic pipeline in migraine: What does the future hold?. Mohammed Gamal-Eltrabily, et al. Neurotherapeutics. 2026 Apr;23(3). PMC12996793, F3

Production and receptors of hypothalamic peptide-related targets in migraine. Prolactin (PRL) is secreted by the anterior portion of pituitary gland. The prolactin receptor (PRLR) belongs to the cytokine receptor family associated with non-receptor tyrosine kinase Janus kinase 2 (JAK2) and the signal transducer and activator of transcription 5 (Stat5) pathway, considered the primary downstream signaling mechanism for PRLR activation. PRLR activation modulates TRP and KATP channel activity, which increases neuronal excitability and induces vasodilation, both are related to pronociceptive effects in migraine pathophysiology. Oxytocin (OXT) is secreted from the hypothalamus and can produce ‘anti-migraine’ effects through activation of oxytocin receptor (OTR). This decreases the level of CGRP release and may engage mechanisms of endogenous descending inhibitory modulation. Orexins are neuropeptides secreted by the hypothalamus that include orexin A (OxA) and orexin B (OxB). Orexin receptor 1 (OX1R) is activated by OxA and decreases neuronal excitability and vasodilatation [134,135]. The orexin receptor 2 (OX2R) is activated by both OxA and OxB with a specific effect on cortical spreading depression (CSD) in males only. OxB and OX2R appear to demonstrate sex-specific effects [144]. OxB activation of OX2R in dural-trigeminal afferents is restricted to males only, with little effect in females, while dual orexin receptor antagonism (DORA) is specifically effective in males, using migraine models. Created with Biorender.com

Possible Homo sapiens genes, matched automatically to the figure's text: PRLR, TRPV1, TRPA1, TNC
